Pathway: 1-deoxy-D-xylulose 5-phosphate biosynthesis
Organism: Fusobacterium nucleatum subsp. nucleatum (strain ATCC 25586 / DSM 15643 / BCRC 10681 / CIP 101130 / JCM 8532 / KCTC 2640 / LMG 13131 / VPI 4355)

Class: Metabolic intermediate biosynthesis

Sub-pathway: 1-deoxy-D-xylulose 5-phosphate from D-glyceraldehyde 3-phosphate and pyruvate
Step 1 of 1: 1-deoxy-D-xylulose-5-phosphate synthase, gene dxs (FN1208), UniProt Q8R639, EC 2.2.1.7
  D-glyceraldehyde 3-phosphate + pyruvate + H(+) = 1-deoxy-D-xylulose 5-phosphate + CO2 [RHEA:12605]
  Cofactors: Mg(2+), thiamine diphosphate
  Evidence for the pathway: by sequence model
